Pathway figure: The signaling cascade regulating steroidogenic acute regulatory (StAR) gene transcription
Paper: Early methyl donor deficiency alters cAMP signaling pathway and neurosteroidogenesis in the cerebellum of female rat pups. Sarah El Hajj Chehadeh, et al. Am J Physiol Endocrinol Metab. 2014 Dec 1;307(11):E1009-E1019. PMC4254983, F1

Caption: Schematic representation of the signaling cascade regulating steroidogenic acute regulatory (StAR) gene transcription. The binding of the luteinizing hormone (LH) to its receptor allows the transcriptional regulation of the StAR gene via a G protein/adenylate cyclase pathway with cAMP formation, which in turn activates protein kinase A (PKA). This results in the phosphorylation of the transcription factors binding to the StAR gene promoter region. The protein kinase C (PKC) also participates in the regulation of StAR. LHR, luteinizing hormone receptor; CREB, cAMP response element-binding protein; SF-1, steroidogenic factor-1; ERα and -β, estrogen receptor-α and -β, respectively. Adapted with permission from Manna et al. ().
